VAT1L: pathway-derived functional interactions
Reactome functional interaction network. Organism: Homo sapiens.

- VAT1L is acted on by [catalysis] TP53, TP63, TP73.